EC 3.4.23.3: gastricsin (BRENDA)
Reaction: additional information restricted specificity than pepsin A, but shows preferential cleavage at Tyr-/- bonds. High activity on hemoglobin
Class: Hydrolases > Acting on peptide bonds (peptidases) > Aspartic endopeptidases
Synonyms: More, pig parapepsin II, pepsin C, EC 3.4.4.22, PGC, pepsin II, seminal pepsin, parapepsin II, progastricsin, pepsinogen C, pepsinogen II

Protein in Homo sapiens: studied in [Jones 1995, James 1995, Sepulveda 1975, Reid 1984, Chiang 1981, Cooper 1989, Kucerova 1986, Ryle 1979, Richmond 1958, Sanchez 1992, Hayano 1988, Szecsi 1993, Rao 1993, Taggart 1989, Athauda 2003, Schreiber 2006, Tang 2004, Filuszova 2009, Foltz 2015, Shen 2017, Chen 2019, Hallal 2015, Wu 2017]; PGC (P20142) [Hassan 2010, Islam 2018]
Reaction and mechanism in Homo sapiens: more restricted specificity than pepsin A, but shows preferential cleavage at Tyr-/- bonds. High activity on hemoglobin (acid endopeptidase) [Tang 2004]
Natural substrates and products in Homo sapiens: pepsinogen C expression by human mammary epithelium may be involved in the development of breast diseases [Sanchez 1992]; progastricsin is responsible for the autoproteolysis of seminal fluid proteins under acidic conditions. This suggests that the function of the enzyme is to degrade seminal fluid proteins deposited in the vagina, this in turn may decrease the antigenic load in the vagina and prevent immuno-infertility [Szecsi 1993]; the enzyme shows very high gastric antibacterial efficiency against Helicobacter pylori at pH 2.0 [Schreiber 2006]
Substrates and products in Homo sapiens: Pro-Thr-Glu-Phe-(NO2)Phe-Arg-Leu + H2O -> ? [Reid 1984]; Hemoglobin + H2O -> ? (acid denatured hemoglobin) [Chiang 1981]; acetyl-Ala-Phe-Leu-Val-His-NH2 + H2O -> ? [Ryle 1979]; acetyl-Phe-Leu-Val-His-NH2 + H2O -> ? [Ryle 1979]; acetyl-Tyr-Leu-Val-His methyl ester + H2O -> ? [Ryle 1979]; acetyl-Tyr-Leu-Val-His-NH2 + H2O -> ? [Ryle 1979]; Hemoglobin + H2O -> ? [Richmond 1958]; Albumin + H2O -> ? [Sanchez 1992]; Oxidized insulin B-chain + H2O -> ? [Athauda 2003]; reduced and carboxymethylated ribonuclease A + H2O -> ? [Athauda 2003]; acid-denatured bovine hemoglobin + H2O -> ? [Islam 2018]
Inhibitors (-) in Homo sapiens: isovaleryl pepstatin [Reid 1984]; lactoyl-pepstatin (very weakly) [Reid 1984]; pepstatin [Chiang 1981]; L-363,564 a statyl peptide based on renin substrate angiotensinogen [Cooper 1989]; L-364099 [Cooper 1989]; pepstatin A [Sanchez 1992]; N-(morpholine-4-sulfonyl)-L-phenylalanyl-N-[(2S,3S,5S)-1-cyclohexyl-3,5-dihydroxyheptan-2-yl]-N6-(methylcarbamothioyl)lysinamide [Rao 1993]; N-[(2S)-1-([(2S,3R,4S)-1-cyclohexyl-3,4-dihydroxy-6-methylheptan-2-yl]amino)-1-oxopent-4-en-2-yl]-Nalpha-(morpholine-4-sulfonyl)-L-phenylalaninamide [Rao 1993]; N-[(2S)-1-([(2S,3S,5S)-1-cyclohexyl-3,5-dihydroxy-6-methylheptan-2-yl]amino)-1-oxopent-4-en-2-yl]-Nalpha-(morpholine-4-sulfonyl)-L-phenylalaninamide [Rao 1993]; alpha2-Macroglobulin (activity with reduced and carboxymethylated ribonuclease A is significantly inhibited, activity with oxidized insulin B-chain is scarcely inhibited) [Athauda 2003]; the pepsin C activity decreases due to its autocatalytical activity [Schreiber 2006]
KM in Homo sapiens: 0.42 mM for Pro-Thr-Glu-Phe-(NO2)Phe-Arg-Leu [Reid 1984]; 0.51 mM for acetyl-Ala-Phe-Leu-Val-His-NH2 [Ryle 1979]; 2.76 mM for acetyl-Phe-Leu-Val-His-NH2 [Ryle 1979]
kcat in Homo sapiens: 0.3 s-1 for acetyl-Ala-Phe-Leu-Val-His-NH2 [Ryle 1979]; 0.6 s-1 for acetyl-Phe-Leu-Val-His-NH2 [Ryle 1979]
Function in Homo sapiens: physiological function (the major useful function of progastricsin (PGC) includes production of pro-antimicrobial substance in seminal plasma. The action of PGC in the stomach is to degrade dietary proteins. However, in seminal fluid, it activates defensins for local antimicrobial defense. On the other hand, intracellular proprotein activation by PGC in acidic organelle, such as in proSP-B proteolysis, is important on the processing in the secretory pathway of alveolar type-2 cells) [Hassan 2010]; physiological function (the enzyme plays a tumorigenesis role in hepatocellular carcinoma progression) [Chen 2019]
Expression in Homo sapiens: down-regulated (the decrease of progastricsin expression indicates dedifferentiation or malignancy of cancer cells) [Hassan 2010]; up-regulated (progasticsin gene expression is up-regulated following gastrin, secretin, and forskolin stimulation of adenylate cyclase activity) [Hassan 2010]; up-regulated (ectopic enzyme expression is significantly increased in prostate cancer, breast cancer, ovary cancer and endometrial cancer) [Shen 2017]; down-regulated (enzyme protein levels decrease gradually with gastric cancer progression) [Wu 2017]
Localisation in Homo sapiens: extracellular (in gastric juice, vaginal fluid, serum, and seminal plasma, no secretion in urine) [Tang 2004]
Source tissue in Homo sapiens: gastric mucosa [James 1995, Kucerova 1986, Taggart 1989, Hassan 2010, Shen 2017, Wu 2017]; semen [Reid 1984, Szecsi 1993]; prostate gland [Chiang 1981, Tang 2004, Hassan 2010]; gastric juice [Kucerova 1986, Richmond 1958, Tang 2004, Foltz 2015]; breast (the enzyme is produced by mammary carcinomas and cysts, but not by the normal resting mammary gland) [Sanchez 1992]; gastrointestinal tract [Schreiber 2006, Tang 2004]; stomach [Schreiber 2006, Tang 2004, Hassan 2010]; breast cancer cell [Tang 2004]; breast cyst [Tang 2004]; no expression in healthy breast tissue, reabsorption of zymogen from serum into kidney [Tang 2004]; seminal plasma [Tang 2004, Hassan 2010]; seminal vesicle (synthesis) [Tang 2004]; serum [Tang 2004, Wu 2017]; vaginal fluid [Tang 2004]; gastroduodenal mucosa [Hassan 2010]; ovary [Hassan 2010]; pancreas [Hassan 2010]; seminal fluid [Hassan 2010]; seminal vesicle [Hassan 2010]; hepatocellular carcinoma cell [Chen 2019]; tracheal fluid [Hallal 2015]
Post-translational modification in Homo sapiens: proteolytic modification zymogen: progastricsin [Jones 1995]; proteolytic modification (progastricsin, MW 34000 Da is converted by acid activation to gastricsin, 31000 Da) [Reid 1984]; proteolytic modification (zymogen: progastricsin) [Reid 1984]; proteolytic modification [Chiang 1981]; proteolytic modification (zymogen: pepsinogen C) [Sanchez 1992]; proteolytic modification (the pepsin C activity decreases due to its autocatalytical activity) [Schreiber 2006]; proteolytic modification (the zymogen pepsinogen C is activated after secretion) [Tang 2004]
Subunits in Homo sapiens: secondary and tertiary structure determination [Tang 2004]; x * 40000, calculated from amino acid sequence [Hassan 2010]; x * 42000, calculated from amino acid sequence [Shen 2017]; x * 36000, mature enzyme, SDS-PAGE [Islam 2018]; x * 42000, proenzyme, SDS-PAGE [Islam 2018]
Molecular weight in Homo sapiens: 35460 calculation from nucleotide sequence [Jones 1995]; 35460 electrospray mass spectrometry [Jones 1995]; amino acid sequence, 24 residues, near the amino terminus [Sepulveda 1975]; 40000 Da (x * 40000, calculated from amino acid sequence) [Hassan 2010]
pH optimum in Homo sapiens: 3 [Chiang 1981]; 3.2 [Richmond 1958]; 5 (assay at) [Schreiber 2006]; 2 [Islam 2018]
pH range in Homo sapiens: 1.1-4 (pH 1.1: about 60% of maximal activity, pH 4.0: about 35% of maximal activity) [Richmond 1958]; 1-3 (the enzyme is active between pH 1.0 and 3.0, shows less than 10% activity at pH 4.0-7.0, and is inactive at pH 8.0) [Islam 2018]
Temperature optimum in Homo sapiens: 40 °C [Islam 2018]
Temperature range in Homo sapiens: 20-70 °C (more than 50% activity between 20 and 70°C) [Islam 2018]
Stability in Homo sapiens: the pepsin C activity decreases due to its autocatalytical activity [Schreiber 2006]
Crystal structure in Homo sapiens: molecular structure and comparison with that of porcine pepsinogen [James 1995]; crystal structure determination [Tang 2004]
Cloning in Homo sapiens: location on chromosome 6 [Tang 2004]; expressed in transgenic rice cell suspension culture (Oryza sativa cultivar Dongjin) [Islam 2018]
Purification in Homo sapiens: rapid single-step separation of pepsin from gastricsin from crude human gastric juice and prepurified gastric mucosa extract [Kucerova 1986]; native zymogen from stomach, prostate, breast cysts fluid, and seminal plasma, native mature enzyme from gastric fluid by anion exchange chromatography [Tang 2004]; Ni-NTA agarose column chromatography [Islam 2018]
Application in Homo sapiens: medicine (potential interest as a biochemical marker of the hormonal imbalance underlying these pathologies) [Sanchez 1992]; medicine (the tissue expression of progatricsin represents a powerful tool for the diagnosis of prostate cancer. The enzyme is also a biomarker for gastric carcinoma and plays a direct role in the development of breast tumor progression) [Hassan 2010]; medicine (high level enzyme expression indicates better prognosis and longer survival in prostate cancer, breast cancer, ovary cancer and endometrial cancer) [Shen 2017]; medicine (overexpressed pepsinogen C is associated with poor prognosis in human hepatocellular carcinoma) [Chen 2019]
Names used in Homo sapiens: pepsin C [Schreiber 2006, Tang 2004, Filuszova 2009, Foltz 2015, Shen 2017, Hallal 2015]; the enzyme belongs to the A1 peptidase family [Tang 2004]; pepsin II [Tang 2004]; seminal pepsin [Tang 2004]; pepsinogen C [Hassan 2010, Chen 2019, Wu 2017]; PGC [Hassan 2010, Shen 2017, Chen 2019, Islam 2018, Wu 2017]; progastricsin [Hassan 2010, Islam 2018]; pepsinogen C (proenzyme) [Shen 2017, Islam 2018]; pepsin C (mature enzyme) [Islam 2018]; pepsinogen II [Islam 2018]

Protein in Sus scrofa: studied in [Dunn 1985, Ryle 1966, Ryle 1979, Auffret 1979, Ryle 1968, Foltmann 1992, Tang 2004]
Reaction and mechanism in Sus scrofa: more restricted specificity than pepsin A, but shows preferential cleavage at Tyr-/- bonds. High activity on hemoglobin (acid endopeptidase) [Tang 2004]
Substrates and products in Sus scrofa: Pro-Thr-Glu-Phe-(NO2)Phe-Arg-Leu + H2O -> ? [Dunn 1985]; acetyl-Ala-Phe-Leu-Val-His-NH2 + H2O -> ? [Ryle 1979, Auffret 1979]; acetyl-Phe-Leu-Val-His-NH2 + H2O -> ? [Ryle 1979, Auffret 1979]; acetyl-Tyr-Leu-Val-His methyl ester + H2O -> ? [Ryle 1979, Auffret 1979]; acetyl-Tyr-Leu-Val-His-NH2 + H2O -> ? [Ryle 1979, Auffret 1979]; acetyl-Ala-Leu-Val-His-NH2 + H2O -> ? (very low activity) [Auffret 1979]; acetyl-Ala-Leu-Val-His-OH + H2O -> ? (very low activity) [Auffret 1979]; acetyl-Phe-Leu-Val-His methyl ester + H2O -> ? [Auffret 1979]; acetyl-Tyr-Leu-Val-His-OH + H2O -> ? [Auffret 1979]; Hemoglobin + H2O -> ? [Ryle 1968]; N-acetyl-L-phenylalanyl-L-diiodotyrosine + H2O -> ? (weak activity) [Ryle 1968]; oxidized insulin B chain + H2O -> ? (major site of attack are the bonds Tyr16-Leu17, 86%, Phe24-Phe25, 82%, His10-Leu11, 46%, Ala14-Leu15, 44%, Gly13-Ala14, 34%) [Ryle 1968]
Inhibitors (-) in Sus scrofa: Acetyl-Phe (hydrolysis of acetyl-Phe-Leu-Val-His-amide) [Auffret 1979]
KM in Sus scrofa: 0.098 mM for Pro-Thr-Glu-Phe-(NO2)Phe-Arg-Leu [Dunn 1985]; 0.28 mM for acetyl-Tyr-Leu-Val-His methyl ester [Ryle 1979]; 0.7 mM for acetyl-Ala-Phe-Leu-Val-His-NH2 [Ryle 1979, Auffret 1979]; 0.82 mM for acetyl-Tyr-Leu-Val-His-NH2 [Ryle 1979]; 1.84 mM for acetyl-Phe-Leu-Val-His-NH2 [Ryle 1979, Auffret 1979]; 0.28 mM for acetyl-Tyr-Leu-Val-His methyl ester (Km-value for the range 0.025-0.15 mM) [Auffret 1979]; 0.82 mM for acetyl-Tyr-Leu-Val-His-OH [Auffret 1979]; 0.82 mM for acetyl-Tyr-Leu-Val-His-NH2 (Km-value for the range 0.1-0.5 mM) [Auffret 1979]; 1.71 mM for acetyl-Tyr-Leu-Val-His methyl ester (Km-value for the range 0.025-1.0 mM) [Auffret 1979]; 1.84 mM for acetyl-Phe-Leu-Val-His methyl ester [Auffret 1979]; 4.31 mM for acetyl-Tyr-Leu-Val-His-NH2 (Km-value for the range 0.1-2.0 mM) [Auffret 1979]
kcat in Sus scrofa: 55 s-1 for Pro-Thr-Glu-Phe-(NO2)Phe-Arg-Leu [Dunn 1985]; 1.06 s-1 for acetyl-Tyr-Leu-Val-His methyl ester [Ryle 1979]; 1.07 s-1 for acetyl-Tyr-Leu-Val-His-NH2 [Ryle 1979]; 6.12 s-1 for acetyl-Phe-Leu-Val-His-NH2 [Ryle 1979, Auffret 1979]; 7.01 s-1 for acetyl-Ala-Phe-Leu-Val-His-NH2 [Ryle 1979, Auffret 1979]; 1.06 s-1 for acetyl-Tyr-Leu-Val-His methyl ester (Km-value for the range 0.025-0.15 mM) [Auffret 1979]; 1.07 s-1 for acetyl-Tyr-Leu-Val-His-NH2 (Km-value for the range 0.1-0.5 mM) [Auffret 1979]; 1.08 s-1 for acetyl-Tyr-Leu-Val-His-NH2 [Auffret 1979]; 4.45 s-1 for acetyl-Tyr-Leu-Val-His-NH2 (Km-value for the range 0.1-2.0 mM) [Auffret 1979]; 5.13 s-1 for acetyl-Phe-Leu-Val-His methyl ester [Auffret 1979]; 5.76 s-1 for acetyl-Tyr-Leu-Val-His methyl ester (Km-value for the range 0.025-1.0 mM) [Auffret 1979]
Localisation in Sus scrofa: extracellular (in gastric juice) [Tang 2004]
Source tissue in Sus scrofa: stomach [Ryle 1968, Tang 2004]; gastric juice [Tang 2004]; gastrointestinal tract [Tang 2004]
Post-translational modification in Sus scrofa: proteolytic modification (zymogen: pepsinogen C) [Ryle 1966]; proteolytic modification zymogen: progastricsin [Foltmann 1992]; proteolytic modification (the zymogen pepsinogen C is activated after secretion) [Tang 2004]
Molecular weight in Sus scrofa: 41400 Da (calculation from amino acid composition) [Ryle 1966]
Purification in Sus scrofa: native enzyme from stomach [Tang 2004]
Names used in Sus scrofa: the enzyme belongs to the A1 peptidase family [Tang 2004]; parapepsin II [Tang 2004]; pepsin C [Tang 2004]

Protein in Macaca fuscata: fuscata [Kageyama 1976]; japanese macaque [Tang 2004]
Substrates and products in Macaca fuscata: Hemoglobin + H2O -> ? [Kageyama 1976]; N-acetyl-L-phenylalanyl-L-diiodotyrosine + H2O -> ? (scarcely hydrolyzed) [Kageyama 1976]; insulin B chain + H2O -> ? (cleavage of sites Leu15-Tyr16 and Tyr16-Leu17) [Tang 2004]
Inhibitors (-) in Macaca fuscata: 1,2-epoxy-3-(p-nitrophenoxy)propane [Kageyama 1976]; Diazoacetyl-DL-norleucine methyl ester [Kageyama 1976]; p-bromophenylacyl bromide [Kageyama 1976]
Localisation in Macaca fuscata: extracellular (in gastric juice) [Tang 2004]
Source tissue in Macaca fuscata: gastric mucosa [Kageyama 1976]; gastrointestinal tract [Tang 2004]
Post-translational modification in Macaca fuscata: no modification (contains no carbohydrate) [Kageyama 1976]; proteolytic modification (zymogen: pepsinogen C) [Kageyama 1976]; proteolytic modification (the zymogen pepsinogen C is activated after secretion) [Tang 2004]
Subunits in Macaca fuscata: structure determination [Tang 2004]
Molecular weight in Macaca fuscata: 27000 Da (the MW of pepsinogen C is 35000 Da, gel filtration) [Kageyama 1976]
pH optimum in Macaca fuscata: 3 (hemoglobin) [Kageyama 1976]
pH range in Macaca fuscata: 1.2-3.5 (pH 1.2: about 75% of maximal activity, pH 3.5: about 55% of maximal activity) [Kageyama 1976]
Purification in Macaca fuscata: native zymogen [Tang 2004]
Names used in Macaca fuscata: the enzyme belongs to the A1 peptidase family [Tang 2004]; pepsin C [Tang 2004]

Protein in Suncus murinus: pepsin C-1 and C-2 [Narita 1997]
Substrates and products in Suncus murinus: Hemoglobin + H2O -> ? (pepsin C1 and C2) [Narita 1997]; oxidized insulin B chain + H2O -> ? (pepsin C-1) [Narita 1997]
Inhibitors (-) in Suncus murinus: pepstatin (100 molar excess amount is needed for the complete inhibition of activity of pepsin C-1 and C-2) [Narita 1997]
Source tissue in Suncus murinus: gastric mucosa [Narita 1997]
Post-translational modification in Suncus murinus: proteolytic modification (pepsinogen C-1 and C-2, each pepsinogen is converted to pepsin through an intermediate form under acidic conditions) [Narita 1997]; side-chain modification (pepsinogen C-2 contains an Asn-linked carbohydrate chain of about 2000 Da) [Narita 1997]
Molecular weight in Suncus murinus: pepsinogen C-2, 41000 Da, SDS-PAGE [Narita 1997]; pepsinogen C-1, 39000 Da, SDS-PAGE [Narita 1997]
pH optimum in Suncus murinus: 3 [Narita 1997]
pH range in Suncus murinus: 1.3-4.5 (pH 1.3: about 75% of maximal activity, pH 4.5: about 35% of maximal activity, pepsin C-2) [Narita 1997]; 1.4-4.5 (pH 1.4: about 90% of maximal activity, pH 4.5: about 40% of maximal activity, pepsin C-1) [Narita 1997]
Purification in Suncus murinus: pepsinogen C-1 and C-2 [Narita 1997]

Protein in Xenopus laevis: studied in [Tang 2004]
Substrates and products in Xenopus laevis: Hemoglobin + H2O -> ? [Tang 2004]
Inhibitors (-) in Xenopus laevis: pepstatin [Tang 2004]
Localisation in Xenopus laevis: extracellular (in gastric juice) [Tang 2004]
Source tissue in Xenopus laevis: gastrointestinal tract [Tang 2004]
Post-translational modification in Xenopus laevis: proteolytic modification (the zymogen pepsinogen C is activated after secretion) [Tang 2004]
Cloning in Xenopus laevis: DNA sequence determination [Tang 2004]
Purification in Xenopus laevis: native zymogen [Tang 2004]
Names used in Xenopus laevis: the enzyme belongs to the A1 peptidase family [Tang 2004]; pepsin C [Tang 2004]

Protein in Capra hircus: studied in [Suzuki 1999]
Substrates and products in Capra hircus: Hemoglobin + H2O -> ? [Suzuki 1999]
Inhibitors (-) in Capra hircus: pepstatin (needs about 100fold molar excess for complete inhibition) [Suzuki 1999]
Post-translational modification in Capra hircus: proteolytic modification (pepsinogen C-1 and C-2) [Suzuki 1999]
Subunits in Capra hircus: x * 39000, pepsinogen C-1 and pepsinogen C-2, SDS-PAGE [Suzuki 1999]
Molecular weight in Capra hircus: 39000 Da (x * 39000, pepsinogen C-1 and pepsinogen C-2, SDS-PAGE) [Suzuki 1999]
pH optimum in Capra hircus: 2-3 (hemoglobin) [Suzuki 1999]
Purification in Capra hircus: pepsinogen C1- and C-2 [Suzuki 1999]

Protein in Epinephelus coioides: studied in [Feng 2008]
Source tissue in Epinephelus coioides: esophagus (pepsinogen C transcript is first detected at 41 days post hatching and continuously expressed through to adult fish) [Feng 2008]; gill (pepsinogen C transcript is first detected at 41 days post hatching and continuously expressed through to adult fish) [Feng 2008]; intestine (pepsinogen C transcript is first detected at 41 days post hatching and continuously expressed through to adult fish) [Feng 2008]; ovary (pepsinogen C transcript is first detected at 41 days post hatching and continuously expressed through to adult fish) [Feng 2008]; pyloric cecum (pepsinogen C transcript is first detected at 41 days post hatching and continuously expressed through to adult fish) [Feng 2008]; stomach (primarily distributed in. Pepsinogen C transcript is first detected at 41 days post hatching and continuously expressed through to adult fish) [Feng 2008]
pI in Epinephelus coioides: 4.4 (calculated from sequence) [Feng 2008]

Protein in Rattus norvegicus: studied in [Ishihara 1989, Muto 1980, Ichihara 1986, Filuszova 2009]
Natural substrates and products in Rattus norvegicus: transcriptional regulation of the pepsinogen C gene, presence of a DNA-binding protein that specifically binds to the promoter region of the rat pepsinogen C gene [Ishihara 1989]
Source tissue in Rattus norvegicus: gastric mucosa [Muto 1980, Ichihara 1986]
Post-translational modification in Rattus norvegicus: proteolytic modification (zymogen: pepsinogen C) [Muto 1980]
Subunits in Rattus norvegicus: x * 41206, calculation from nucleotide sequence [Ichihara 1986]
Molecular weight in Rattus norvegicus: 41206 Da (x * 41206, calculation from nucleotide sequence) [Ichihara 1986]
Names used in Rattus norvegicus: pepsin C [Filuszova 2009]

Protein in Bos taurus: studied in [Martin 1982]
Substrates and products in Bos taurus: Leu-Ser-(4-nitro)Phe-norleucine-Ala-Leu methyl ester + H2O -> ? [Martin 1982]; clotting activity with kappa-casein is only half of that of chymosin and pepsin A [Martin 1982]; N-acetyl-L-phenylalanyl-L-diiodotyrosine + H2O -> ? [Martin 1982]
Inhibitors (-) in Bos taurus: 1,2-epoxy-(p-nitrophenoxy)propane [Martin 1982]; Diazoacetyl-DL-norleucine methyl ester [Martin 1982]
Molecular weight in Bos taurus: 32800 Da (gel filtration) [Martin 1982]

Protein in Dicentrarchus labrax: studied in [Terova 2007]
Natural substrates and products in Dicentrarchus labrax: role of this gastric digestive enzyme in the regulation of food intake [Terova 2007]
Source tissue in Dicentrarchus labrax: stomach (progastricsin mRNA copy number is downregulated under conditions of negative energy balance, such as starvation, and upregulated during positive energy balance, such as refeeding. Role of the enzyme in the regulation of food intake) [Terova 2007]

References:
[Jones 1995] Jones, A.T.; Green, B.N.; Wood, S.P.; Roberts, N.B. The amino terminal sequences of acid proteases-human pepsin and gastricsin and the protease of Rhizopus chinensis (1995), Aspartic Proteinases: Structure, Function, Biology and Biomedical Implications (Takahashi, K. , ed. ), Plenum Press, New York, , 83-89.
[James 1995] James, M.; Moore, S.; Sielecki, A.; Chernaia, M.; Tarasova, N. Pepsinogens and pepsins from house musk shrew, Suncus murinus: purification, characterization, determination of the amino-acid sequences of the activation segments, and analysis of proteolytic specificities (1995), Aspartic Proteinases: Structure, Function, Biology and Biomedical Implications (Takahashi, K. , ed. ), Plenum Press, New York, , 11-18.
[Sepulveda 1975] Sepulveda, P.; Jackson, K.W.; Tang, J. The amino terminal sequences of acid proteases-human pepsin and gastricsin and the protease of rhizopus chinensis (1975), Biochem. Biophys. Res. Commun., 63, 1106-1112.
[Narita 1997] Narita, Y.; Oda, S.; Moriyama, A.; Takenaka, O.; Kageyama, T. Pepsinogens and pepsins from house musk shrew, Suncus murinus: Purification, characterization, determination of the amino-acid sequences of the activation segments, and analysis of proteolytic specificities (1997), J. Biochem., 121, 1010-1017.
[Reid 1984] Reid, W.A.; Vongsorasak, L.; Svasti, J.; Valler, M.J.; Kay, J. Identification of the acid proteinase in human seminal fluid as a gastricsin originating in the prostate (1984), Cell Tissue Res., 236, 597-600.
[Chiang 1981] Chiang, L.; Contreras, L.; Chiang, J.; Ward, P.H. Human prostatic gastricsinogen: The precursor of seminal fluid acid proteinase (1981), Arch. Biochem. Biophys., 210, 14-20.
[Cooper 1989] Cooper, J.B.; Foundling, S.I.; Blundell, T.L.; Boger, J.; Jupp, R.A.; Kay, J. X-ray studies of aspartic proteinase-statine inhibitor complexes (1989), Biochemistry, 28, 8596-8603.
[Ishihara 1989] Ishihara, T.; Ichihara, Y.; Hayano, T.; Katsura, I.; Sogawa, K.; Fujii-Kuriyama, Y.; Takahashi, K. Primary structure and transcriptional regulation of rat pepsinogen C gene (1989), J. Biol. Chem., 264, 10193-10199.
[Kucerova 1986] Kucerova, Z.; Pohl, J.; Korbova, L. Separation of human pepsin and gastricsin by affinity chromatography with an immobilized synthetic inhibitor (1986), J. Chromatogr., 376, 409-412.
[Dunn 1985] Dunn, B.M.; Kay, J. Design, synthesis and analysis of new synthetic substrates for the aspartic proteinases (1985), Biochem. Soc. Trans., 13, 1041-1043.
[Martin 1982] Martin, P.; Trieu-Cuot, P.; Collin, J.C.; Ribadeau Dumas, B. Purification and characterization of bovine gastricsin (1982), Eur. J. Biochem., 122, 31-39.
[Ryle 1966] Ryle, A.P.; Hamilton, M.P. Pepsinogen C and pepsin C. Further purification and amino acid composition (1966), Biochem. J., 101, 176-183.
[Muto 1980] Muto, N.; Murayama, K.; Akahane, K.; Tani, S. Biochemical and immunological characterizations of rat pepsinogens and pepsins (1980), J. Biochem., 87, 717-723.
[Ryle 1979] Ryle, A.P.; Auffret, C.A. The specificity of some pig and human pepsins towards synthetic peptide substrates (1979), Biochem. J., 179, 247-249.
[Auffret 1979] Auffret, C.A.; Ryle, A.P. The catalytic activity of pig pepsin C towards small synthetic substrates (1979), Biochem. J., 179, 239-246.
[Richmond 1958] Richmond, V.; Tang, J.; Wolf, S.; Trucco, R.E.; Caputto, R. Chromatographic isolation of gastricsin, the proteolytic enzyme from gastric juice with pH optimum 3.2 (1958), Biochim. Biophys. Acta, 29, 453-454.
[Ryle 1968] Ryle, A.P.; Leclerc, J.; Falla, F. The substrate specificity of pepsin C (1968), Biochem. J., 110, 4.
[Suzuki 1999] Suzuki, M.; Narita, Y.; Oda, S.; Moriyama, A.; Takenaka, O.; Kageyama, T. Purification and characterization of goat pepsinogens and pepsins (1999), Comp. Biochem. Physiol. B, 122, 453-460.
[Sanchez 1992] Sanchez, L.M.; Freije, J.P.; Merino, A.M.; Vizoso, F.; Foltmann, B.; Lopez-Otin, C. Isolation and characterization of a pepsin C zymogen produced by human breast tissues (1992), J. Biol. Chem., 267, 24725-24731.
[Hayano 1988] Hayano, T.; Sogawa, K.; Ichihara, Y.; Fujii-Kuriyama, Y.; Takahashi, K. Primary structure of human pepsinogen C gene (1988), J. Biol. Chem., 263, 1382-1385.
[Foltmann 1992] Foltmann, B.; Drohse, H.B.; Nielsen, P.K.; James, M.N.G. Separation of porcine pepsinogen A and progastricsin. Sequencing of the first 73 amino acid residues in progastricsin (1992), Biochim. Biophys. Acta, 1121, 75-82.
[Szecsi 1993] Szecsi, P.B.; Lilja, H. Gastricsin-mediated proteolytic degradation of human seminal fluid proteins at pH levels found in the human vagina (1993), J. Androl., 14, 351-358.
[Rao 1993] Rao, C.M.; Scarborough, P.E.; Kay, J.; Batley, B.; Rapundalo, S.; Klutchko, S.; Taylor, M.D.; Lunney, E.A.; Humblet, C.C.; Dunn, B.M. Specificity in the binding of inhibitors to the active site of human/primate aspartic proteinases: analysis of P2-P1-P1'-P2' variation (1993), J. Med. Chem., 36, 2614-2620.
[Kageyama 1976] Kageyama, T.; Takahashi, K. Pepsinogen C and pepsin C from gastric mucosa of Japanese monkey. Purification and characterization (1976), J. Biochem., 80, 983-992.
[Ichihara 1986] Ichihara, Y.; Sogawa, K.; Morohashi, K.; Fujii-Kuriyama, Y.; Takahashi, K. Nucleotide sequence of a nearly full-length cDNA coding for pepsinogen of rat gastric mucosa (1986), Eur. J. Biochem., 161, 7-12.
[Taggart 1989] Taggart, R.T.; Cass, L.G.; Mohandas, P.; Derby, P.J.; Barr, P.J.; Pals, G.; Bell, G. Human pepsinogen C (progastricsin). Isolation of cDNA clones, localization to chromosome 6, and sequence homology with pepsinogen A (1989), J. Biol. Chem., 264, 375-379.
[Athauda 2003] Athauda, S.B.; Nishigai, M.; Arakawa, H.; Ikai, A.; Ukai, M.; Takahashi, K. Inhibition of human pepsin and gastricsin by alpha2-macroglobulin (2003), J. Enzyme Inhib. Med. Chem., 18, 219-224.
[Schreiber 2006] Schreiber, S.; Buecker, R.; Groll, C.; Azevedo-Vethacke, M.; Scheid, P.; Gatermann, S.; Josenhans, C.; Suerbaum, S. Gastric antibacterial efficiency is different for pepsin A and C (2006), Arch. Microbiol., 184, 335-340.
[Tang 2004] Tang, J. Gastricsin (2004), Handbook of Proteolytic Enzymes (Barrett, J. ; Rawlings, N. D. ; Woessner, J. F. , eds. ), 1, 38-43.
[Terova 2007] Terova, G.; Rimoldi, S.; Larghi, S.; Bernardini, G.; Gornati, R.; Saroglia, M. Regulation of progastricsin mRNA levels in sea bass (Dicentrarchus labrax) in response to fluctuations in food availability (2007), Biochem. Biophys. Res. Commun., 363, 591-596.
[Feng 2008] Feng, S.; Li, W.; Lin, H. Characterization and expression of the pepsinogen C gene and determination of pepsin-like enzyme activity from orange-spotted grouper (Epinephelus coioides) (2008), Comp. Biochem. Physiol. B Biochem. Mol. Biol., 149, 275-284.
[Filuszova 2009] Filuszova, M.; Kucerova, Z.; Ticha, M. Peptide inhibitor modified magnetic particles for pepsin separation (2009), J. Sep. Sci., 32, 2017-2021.
[Hassan 2010] Hassan, M.; Toor, A.; Ahmad, F. Progastriscin: Structure, function, and its role in tumor progression (2010), J. Mol. Cell Biol., 2, 118-127.
[Foltz 2015] Foltz, E.; Azad, S.; Everett, M.L.; Holzknecht, Z.E.; Sanders, N.L.; Thompson, J.W.; Dubois, L.G.; Parker, W.; Keshavjee, S.; Palmer, S.M.; Davis, R.D.; Lin, S.S. An assessment of human gastric fluid composition as a function of PPI usage (2015), Physiol. Rep., 3, e12269.
[Shen 2017] Shen, S.; Jiang, J.; Yuan, Y. Pepsinogen C expression, regulation and its relationship with cancer (2017), Cancer Cell Int., 17, 57 .
[Chen 2019] Chen, H.; Zhu, H.R.; Yu, X.N.; Shi, X.; Bilegsaikhan, E.; Guo, H.Y.; Huang, R.Z.; Liu, T.T.; Shen, X.Z.; Zhu, J.M. Overexpressed pepsinogen C is associated with poor prognosis in human hepatocellular carcinoma a tissue microarray study (2019), Cancer Manag. Res., 11, 2927-2934 .
[Hallal 2015] Hallal, C.; Chaves, V.S.; Borges, G.C.; Werlang, I.C.; Fontella, F.U.; Matte, U.; Goldani, M.Z.; Carvalho, P.R.; Trotta, E.A.; Piva, J.P.; Barros, S.G.S.; Goldani, H.A.S. Acid and weakly acidic gastroesophageal reflux and pepsin isoforms (A and C) in tracheal secretions of critically ill children (2015), Chest, 148, 333-339 .
[Islam 2018] Islam, M.R.; Kim, N.S.; Jung, J.W.; Kim, H.B.; Han, S.C.; Yang, M.S. Spontaneous pepsin C-catalyzed activation of human pepsinogen C in transgenic rice cell suspension culture Production and characterization of human pepsin C (2018), Enzyme Microb. Technol., 108, 66-73 .
[Wu 2017] Wu, Y.F.; Xu, Q.; He, C.Y.; Li, Y.; Liu, J.W.; Deng, N.; Sun, L.P.; Yuan, Y. Association of polymorphisms in three pri-miRNAs that target pepsinogen C with the risk and prognosis of gastric cancer (2017), Sci. Rep., 7, 39528 .